ADC (cpd08210) in ModelSEED biochemistry

formula C10H10NO5, charge -1, mass 224.0; SMILES C=C(O[C@@H]1C=C(C(=O)[O-])C=C[C@H]1[NH3+])C(=O)[O-]; InChIKey OIUJHGOLFKDBSU-HTQZYQBOSA-M

Synonyms: (3R,4R)-4-ammonio-3-[(1-carboxylatovinyl)oxy]cyclohexa-1,5-diene-1-carboxylate; 4-Amino-4-deoxychorismate; 4-amino-4-deoxychorismate

KEGG C11355; MetaCyc 4-AMINO-4-DEOXYCHORISMATE; ChEBI 58406; BiGG 4adcho

Formed in:
- L-Glutamine + Chorismate <=> L-Glutamate + ADC (rxn01257, EC 2.6.1.85)
- NH3 + Chorismate <=> H2O + ADC (rxn03840)
- Chorismate + Glutamine <=> L-Glutamate + ADC (rxn33973, EC 6.3.5.8)
- H2O + 2 L-Glutamine + Chorismate <=> NH3 + 2 L-Glutamate + ADC (rxn56730)
- 2-amino-2-deoxyisochorismic acid <=> ADC (rxn56731)
- H2O + L-Glutamine + 2-amino-2-deoxyisochorismic acid <=> NH3 + L-Glutamate + ADC (rxn56738)
Consumed in:
- ADC => Pyruvate + H+ + ABEE (rxn03841, EC 4.1.3.38)
- ADC => 4-amino-4-deoxyprephenate (rxn54655)